Curated chemical-gene interactions, Comparative Toxicogenomics Database
Organism: Rattus norvegicus

Interactions in context:
- 1H-(1,2,4)oxadiazolo(4,3-a)quinoxalin-1-one promotes the reaction [the compound results in increased activity of [GUCY1A1 protein binds to GUCY1B1 protein]] (PMID 19466990)
- the compound inhibits the reaction [Heme deficiency results in decreased activity of [GUCY1A1 protein binds to GUCY1B1 protein]] (PMID 19466990)
- the compound results in increased activity of [GUCY1A1 protein binds to GUCY1B1 protein] (PMID 19466990)
- zinc protoporphyrin inhibits the reaction [the compound inhibits the reaction [Heme deficiency results in decreased activity of [GUCY1A1 protein binds to GUCY1B1 protein]]] (PMID 19466990)
- the compound inhibits the reaction [BAY 58-2667 binds to GUCY1B1 protein] (PMID 19466990)

Compound: 5-chloro-2-(5-chlorothiophene-2-sulfonylamino)-N-(4-(morpholine-4-sulfonyl)phenyl)benzamide (MeSH C515616)
